ModelSEED biochemistry: compounds

MONOMER0-160 (cpd29359): reaction: ATP + PD03831 <=> MONOMER0-160 (rxn28639)
MONOMER0-161 (cpd29360): reaction: Melibiose + PD00208 <=> MONOMER0-161 (rxn28640)
MONOMER0-162 (cpd29361): reaction: L-Tyrosine + PD00413 <=> MONOMER0-162 (rxn28642)
MONOMER0-163 (cpd29362): reaction: L-Phenylalanine + PD00413 <=> MONOMER0-163 (rxn28136)
MONOMER0-164 (cpd29363): reaction: Cyanate + PD00291 <=> MONOMER0-164 (rxn28643)
MONOMER0-1641 (cpd29364): reaction: MONOMER0-1641 + TORR-CPLX <=> CPLX0-2821 (rxn28651)
MONOMER0-165 (cpd29365): reaction: alpha-D-Xylose + EG20253-MONOMER <=> MONOMER0-165 (rxn28621)
MONOMER0-1761 (cpd29366): reaction: MALK-MONOMER + PD00237 <=> MONOMER0-1761 (rxn28645)
MONOMER0-1781 (cpd29367): reaction: Ni2+ + EG11519-MONOMER <=> MONOMER0-1781 (rxn28647)
MONOMER0-183 (cpd29368): reaction: Formate + PD02936 <=> MONOMER0-183 (rxn28657)
MONOMER0-2081 (cpd29369): reaction: Phenylpropanoate + G7331-MONOMER <=> MONOMER0-2081 (rxn28654)
MONOMER0-2101 (cpd29370): reaction: FRUCTURONATE + EG20249-MONOMER <=> MONOMER0-2101 (rxn28655)
MONOMER0-2162 (cpd29371): reaction: L-Ascorbate 6-phosphate + G7854-MONOMER <=> MONOMER0-2162 (rxn28656)
MONOMER0-2201 (cpd29372): reaction: Glyoxalate + G6276-MONOMER <=> MONOMER0-2201 (rxn28658)
MONOMER0-2221 (cpd29373): reaction: (S)(+)-Allantoin + G6274-MONOMER <=> MONOMER0-2221 (rxn28659)
MONOMER0-2261 (cpd29374): reaction: N-Acetyl-beta-D-glucosamine + PD00266 <=> MONOMER0-2261 (rxn28660)
MONOMER0-2341 (cpd29375): reaction: Neu5Ac + G7678-MONOMER <=> MONOMER0-2341 (rxn28661)
MONOMER0-2421 (cpd29376): reaction: (2S,3S)-2-hydroxybutane-1,2,3-tricarboxylate + G6195-MONOMER <=> MONOMER0-2421 (rxn28662)
MONOMER0-2461 (cpd29377): reaction: D-Mannitol + PD00369 <=> MONOMER0-2461 (rxn28663)
MONOMER0-2482 (cpd29378): reaction: D-Allose + G7821-MONOMER <=> MONOMER0-2482 (rxn28664)
MONOMER0-2741 (cpd29379): reaction: G7575-MONOMER + MONOMER0-4171 <=> EG12658-MONOMER + MONOMER0-2741 (rxn28668)
MONOMER0-2811 (cpd29380): reaction: Acetyl-CoA + EG10873-MONOMER <=> CoA + MONOMER0-2811 (rxn28675)
MONOMER0-4125 (cpd29381): reaction: Precursor Z + MONOMER0-4125 <=> Molybdopterin + EG11597-MONOMER (rxn28627)
MONOMER0-4147 (cpd29383): reaction: EG11285-MONOMER + MONOMER0-4141 <=> G7345-MONOMER + MONOMER0-4147 (rxn28740)
MONOMER0-4170 (cpd29384): reaction: MONOMER0-4170 <=> CHEY-MONOMER (rxn28745)
MONOMER0-4180 (cpd29387): reaction: G6319-MONOMER + MONOMER0-4178 <=> G6318-MONOMER + MONOMER0-4180 (rxn28749)
MONOMER0-4200 (cpd29392): MetaCyc MONOMER0-4200; reaction: ATP + (R)-beta-lysine + EG12099-MONOMER <=> PPi + AMP + MONOMER0-4200 (rxn28773)
MONOMER0-46 (cpd29395): reaction: Na+ + PD00474 <=> MONOMER0-46 (rxn28629)
MONOMER0-49 (cpd29396): reaction: Choline + PD00251 <=> MONOMER0-49 (rxn28635)
MONOMER0-562 (cpd29397): reaction: Glycolate + G7546-MONOMER <=> MONOMER0-562 (rxn28798)
MONOMER0-941 (cpd29398): reaction: Glycine + EG11149-MONOMER <=> MONOMER0-941 (rxn28563)
MYRISTOYL-ACP (cpd29399): 
Medium-Chain-Esters (cpd29401): 
Methionine-synthase-cob-I-alamins (cpd29403): reaction: NADP + 2 S-Adenosyl-homocysteine + 2 METHIONINE-SYNTHASE-METHYLCOBALAMIN <=> NADPH + 2 S-Adenosyl-L-methionine + 2 METHIONINE-SYNTHASE-COBALAMIN + Methionine-synthase-cob-I-alamins (rxn27474)
Methyl-acceptors (cpd29404): 
Myo-inositol-penta-kis-phosphates (cpd29407): 
5'-P-ribosyl-anthranilate (cpd29408): formula C12H16NO9P, charge 0, mass 349.233; synonyms 5'-phosphoribosyl-anthranilate; 5-P-ribosyl-anthranilate; 5-phosphoribosyl-anthranilate; N-(5'-phosphoribosyl)-anthranilate; N-(5-phospho-D-ribosyl)-anthranilate; N-(5-phospho-beta-D-ribosyl)-anthranilate; N-(5-phosphoribosyl)-anthranilate
N-Acetyl-D-Hexosaminides (cpd29409): 
N-Terminal-Amino-Acids (cpd29410): 
N-Terminal-Dipeptides (cpd29411): 
N-terminal-octapeptide (cpd29412): 
N(6)-dimethylallyladenine (cpd29413): formula C10H13N5, charge 0, mass 203.246; synonyms N6-dimethylallyladenine
N6-Methyladenine-containing-rRNAs (cpd29414): reaction: S-Adenosyl-L-methionine + General-rRNA-Substrates + rRNAs <=> S-Adenosyl-homocysteine + N6-Methyladenine-containing-rRNAs (rxn28147)
NUC-5-PHOSPHATE (cpd29422): reaction: RNASE-II-DEGRADATION-SUBSTRATE-MRNA <=> NUC-5-PHOSPHATE (rxn27550)
Non-Fructo-Fructofuranosyl-Acceptors (cpd29424): 
Non-lipoylated-domains (cpd29425): 
2-(3'-carboxypropionyl)benzoyl-CoA (cpd29427): formula C32H44N7O20P3S, charge 0, mass 971.716; synonyms 2-Succinylbenzoyl-CoA; O-succinylbenzoyl-CoA; Succinylbenzoyl-CoA
OCTANOYL-ACP (cpd29428): reaction: Octanoyl-ACP + General-Protein-Substrates + OCTANOYL-ACP <=> ACP + Protein-N-6-octanoyl-lysines (rxn27507)
capryloyl-CoA (cpd29429): formula C29H50N7O17P3S, charge 0, mass 893.732; synonyms octanoyl-CoA; reaction: ATP + CoA + 4 H+ + octanoate <=> PPi + AMP + capryloyl-CoA (rxn28138)
OX-THIOREDOXIN-MONOMER (cpd29431): 
an oxidized acceptor (cpd29432): 
OXOCINNAMOYL-COA (cpd29433): formula C30H42N7O18P3S, charge 0, mass 913.679
2-maleylacetate (cpd29434): formula C6H6O5, charge 0, mass 158.11; synonyms 4-oxohex-2-enedioate; maleylacetate
PB2 (cpd29437): formula Pb, charge 0, mass 207.2
PC00003 (cpd29438): reaction: PC00003 + alpha-L-arabinopyranose <=> CPLX-172 (rxn28641)
PC00004 (cpd29439): reaction: cAMP + PC00004 <=> CPLX0-226 (rxn28622)
PC00005 (cpd29440): reaction: L-Arginine + PC00005 <=> CPLX0-228 (rxn28624)
PC00007 (cpd29441): reaction: L-Tryptophan + PC00007 <=> CPLX-125 (rxn28634)
PC00033 (cpd29442): reaction: HYXN + PC00033 <=> CPLX-123 (rxn28630)
PC00040 (cpd29443): reaction: O-Acetyl-L-serine + PC00040 <=> CPLX0-2781 (rxn28644)
PC00084 (cpd29445): reaction: PD02233 + RCSB-MONOMER <=> PC00084 (rxn28765)
PC00086 (cpd29446): reaction: alpha-L-Rhamnose + PC00086 <=> CPLX-124 (rxn28633)
PD00200 (cpd29447): reaction: (S)-2-Acetolactate + PD00200 <=> CPLX0-7715 (rxn28716)
PD00208 (cpd29448): reaction: Melibiose + PD00208 <=> MONOMER0-161 (rxn28640)
PD00222 (cpd29449): reaction: alpha-L-Rhamnose + PD00222 <=> MONOMER-47 (rxn28632)
PD00251 (cpd29451): reaction: Choline + PD00251 <=> MONOMER0-49 (rxn28635)
PD00260 (cpd29452): reaction: Fe+2 + PD00260 <=> CPLX0-7620 (rxn28690)
PD00261 (cpd29453): reaction: beta D-Galactose + PD00261 <=> MONOMER-53 (rxn28129)
PD00266 (cpd29454): reaction: N-Acetyl-beta-D-glucosamine + PD00266 <=> MONOMER0-2261 (rxn28660)
PD00283 (cpd29455): reaction: Sorbitol + PD00283 <=> MONOMER-56 (rxn28626)
PD00291 (cpd29456): reaction: Cyanate + PD00291 <=> MONOMER0-164 (rxn28643)
PD00339 (cpd29457): reaction: Glycine + PD00339 <=> CPLX0-8060 (rxn28755)
PD00353 (cpd29458): reaction: L-Leucine + PD00353 <=> MONOMER0-155 (rxn28620)
PD00364 (cpd29459): reaction: SALC + PD00364 <=> MONOMER-58 (rxn28637)
PD00369 (cpd29460): reaction: D-Mannitol + PD00369 <=> MONOMER0-2461 (rxn28663)
PD00444 (cpd29462): reaction: L-Fuculose1-phosphate + PD00444 <=> CPLX0-7650 (rxn28702)
PD00474 (cpd29463): reaction: Na+ + PD00474 <=> MONOMER0-46 (rxn28629)
PD00763 (cpd29464): reaction: allolactose + PD00763 <=> MONOMER0-159 (rxn28135)
PD01520 (cpd29466): reaction: ACYL-COA + PD01520 <=> MONOMER-51 (rxn28125)
PD01896 (cpd29467): reaction: EII + PD01896 <=> CPLX0-8059 (rxn28754)
PD02233 (cpd29468): reaction: PD02233 + RCSB-MONOMER <=> PC00084 (rxn28765)
PD02936 (cpd29469): reaction: Formate + PD02936 <=> MONOMER0-183 (rxn28657)
PD03028 (cpd29470): reaction: beta D-Galactose + PD03028 <=> MONOMER-52 (rxn28128)
PD03585 (cpd29472): reaction: GLCN + PD03585 <=> MONOMER-55 (rxn28131)
PD03831 (cpd29473): reaction: ATP + PD03831 <=> MONOMER0-160 (rxn28639)
PD03867 (cpd29474): reaction: RIBOSE + PD03867 <=> MONOMER-60 (rxn28132)
PD04028 (cpd29475): 
PD04032 (cpd29476): reaction: S-Adenosyl-L-methionine + PD04032 <=> MONOMER0-157 (rxn28628)
2-phenyl-1-sulfanyl-ethanone oxime (cpd29478): formula C8H9NOS, charge 0, mass 167.225; synonyms N-hydroxy-2-phenylethanethioamide; N-hydroxy-2-phenylethanimidothioic acid; phenylthioacetohydroximate; phenylthioacetohydroximic acid
PHOP-MONOMER (cpd29480): reaction: PHOP-MONOMER + PHOSPHO-PHOQ <=> PHOQ-MONOMER + PHOSPHO-PHOP (rxn28064)
PHOSPHO-ATOC (cpd29487): reaction: ATOC-MONOMER + PHOSPHO-ATOS <=> ATOS-MONOMER + PHOSPHO-ATOC (rxn27726)
PHOSPHO-BAER (cpd29489): reaction: BAER-MONOMER + PHOSPHO-BAES <=> BAES-MONOMER + PHOSPHO-BAER (rxn27729)
PHOSPHO-BASR (cpd29493): reaction: BASR-MONOMER + PHOSPHO-BASS <=> BASS-MONOMER + PHOSPHO-BASR (rxn27733)
PHOSPHO-CREB (cpd29498): reaction: CREB-MONOMER + PHOSPHO-CREC <=> CREC-MONOMER + PHOSPHO-CREB (rxn27769)
PHOSPHO-DPIA (cpd29501): reaction: G6346-MONOMER + PHOSPHO-DPIB <=> G6345-MONOMER + PHOSPHO-DPIA (rxn28734)
PHOSPHO-EVGA (cpd29504): reaction: EVGA-MONOMER + PHOSPHO-EVGS <=> EVGS-MONOMER + PHOSPHO-EVGA (rxn27850)
PHOSPHO-HYDG (cpd29506): reaction: HYDG-MONOMER + PHOSPHO-HYDH <=> HYDH-MONOMER + PHOSPHO-HYDG (rxn27934)
PHOSPHO-PHOP (cpd29515): reaction: PHOP-MONOMER + PHOSPHO-PHOQ <=> PHOQ-MONOMER + PHOSPHO-PHOP (rxn28064)
PHOSPHO-RSTA (cpd29519): reaction: PHOSPHO-RSTB + RSTA-MONOMER <=> PHOSPHO-RSTA + RSTB-MONOMER (rxn28148)
PHOSPHO-TORR (cpd29522): reaction: PHOSPHO-TORS850 + TORR-CPLX <=> PHOSPHO-TORR + TORS-CPLX (rxn28772)
1,2-dihydroxypropane (cpd29526): formula C3H8O2, charge 0, mass 76.095; synonyms 1,2-propane-diol; 1,2-propanediol; L-1,2-propanediol; propane-1,2-diol; propanediol; propylene glycol
Peptide-containing-Lysine-or-Arginines (cpd29539): 
Peptidyl-L-AminoAcids (cpd29540): 
Phosphorylases-a (cpd29541): reaction: 4 ATP + 2 Phosphorylases-b <=> 4 ADP + Phosphorylases-a (rxn28079)
Phosphorylases-b (cpd29542): reaction: 4 ATP + 2 Phosphorylases-b <=> 4 ADP + Phosphorylases-a (rxn28079)
Polynucleotides (cpd29543): 
Prenyl-tRNAs (cpd29544): reaction: DMAPP + Some-tRNA <=> PPi + Prenyl-tRNAs (rxn28296)
Protein-6-N-lipoyl-lysine (cpd29545): reaction: 2 S-Adenosyl-L-methionine + 3 S + Protein-6-N-octanoyl-lysine <=> 2 L-Methionine + 2 5'-Deoxyadenosine + Protein-6-N-lipoyl-lysine (rxn27532)
Protein-6-N-octanoyl-lysine (cpd29546): reaction: 2 S-Adenosyl-L-methionine + 3 S + Protein-6-N-octanoyl-lysine <=> 2 L-Methionine + 2 5'-Deoxyadenosine + Protein-6-N-lipoyl-lysine (rxn27532)
Protein-N-6-octanoyl-lysines (cpd29547): reaction: Octanoyl-ACP + General-Protein-Substrates + OCTANOYL-ACP <=> ACP + Protein-N-6-octanoyl-lysines (rxn27507)
Protein-N-Terminal-Prolines (cpd29548): 
Protein-Prolines (cpd29549): 
Protein-Tyrosine-Phosphates (cpd29550): 
Pseudouridine-containing-rRNAs (cpd29552): reaction: General-rRNA-Substrates <=> Pseudouridine-containing-rRNAs (rxn37812)
Vitamin A (cpd29556): formula C20H30O, charge 0, mass 286.0; synonyms Vitamin A1; all-trans-Retinol; retinol; trans-retinol
RNA-N (cpd29559): 
RNAs (cpd29560): 
RSSB-P (cpd29561): reaction: Phosphate + EG12121-MONOMER <=> RSSB-P (rxn28653)
RSTA-MONOMER (cpd29562): reaction: PHOSPHO-RSTB + RSTA-MONOMER <=> PHOSPHO-RSTA + RSTB-MONOMER (rxn28148)
RUBISCO-LYSINE (cpd29564): 
RUBISCO-METHYL-LYSINE (cpd29565): 
Retinyl-Esters (cpd29567): 
Ribulose (cpd29568): 
salicyloyl-CoA (cpd29569): formula C28H40N7O18P3S, charge 0, mass 887.641
Se4+ (cpd29570): formula Se, charge 4, mass 78.96
Sn-3-GPC (cpd29571): formula C8H20NO6P, charge 0, mass 257.223; synonyms Sn-3-glycerophosphocholine; Snglycero-3-phosphocholine
solanyl pyrophosphate (cpd29572): formula C45H76O7P2, charge 0, mass 791.039
D-sorbose (cpd29573): formula C6H12O6, charge 0, mass 180.0; synonyms L-sorbose; sorbose
SPHINGOSINE-CERAMIDES (cpd29574): reaction: H2O + Glucosyl-Ceramides <=> beta-D-Glucose + SPHINGOSINE-CERAMIDES (rxn38120)
strange group (cpd29575): formula C2H5O2S, charge 0, mass 93.12
SUCB-S-SUCCINYLDIHYDROLIPOATE (cpd29577): reaction: 2-Oxoglutarate + SUCB-LIPOATE <=> CO2 + SUCB-S-SUCCINYLDIHYDROLIPOATE (rxn28558)
a 4-stigmasten-3-one (cpd29579): formula C29H48O, charge 0, mass 412.698; synonyms a stigmast-4-en-3-one
Sulfurated-MPT-Synthases (cpd29581): 
Sulfurylated-ThiI (cpd29582): reaction: L-Cysteine + Sulfur-Carrier-Proteins-ThiI <=> L-Alanine + Sulfurylated-ThiI (rxn38508)